EC 5.6.1.5: proteasome ATPase (BRENDA) (part 1 of 4)
KEGG pathways: Pyrimidine metabolism
MetaCyc pathways: UTP and CTP dephosphorylation I; pyrimidine deoxyribonucleotides biosynthesis from CTP; pyrimidine deoxyribonucleotides de novo biosynthesis I; pyrimidine deoxyribonucleotides de novo biosynthesis III; pyrimidine deoxyribonucleotides de novo biosynthesis IV

Protein in Saccharomyces cerevisiae: studied in [Akiyama 1995, Ito 1997, Rivett 1997, Loew 1997, Makino 1997, Mason 1998, Certad 1999, Takeuchi 1999, Zwickl 1999, Gorbea 2000, Wilson 2000, Kohler 2001a, Russell 2001, Takeuchi 2004, Kohler 2001b, Babbitt 2005, Leggett 2005, Nakamura 2007a, Nakamura 2007b, Park 2009, Takagi 2012, Inobe 2015, Bhattacharyya 2016, Bard 2018, Raynes 2016]; studied in [Worden 2017]; RPT6 (Q01939) (gene RPT6) [Ehlinger 2013]; RPT1 (P33299) [Aufderheide 2015]; RPT5 (P33297), RPT3 (P33298), RPT1 (P33299), RPT2 (P40327), RPT4 (P53549), RPT6 (Q01939) (RPT5 (P33297): subunit Rpt5; RPT3 (P33298): subunit Rpt3; RPT1 (P33299): subunit Rpt1; RPT2 (P40327): subunit Rpt2; RPT4 (P53549): subunit Rpt4; RPT6 (Q01939): subunit Rpt6) [Luan 2016]
Reaction and mechanism in Saccharomyces cerevisiae: ATP + H2O + polypeptide = ADP + phosphate + unfolded polypeptide (belongs to the AAA-type superfamily and, like EC 3.6.4.5, minus-end-directed kinesin ATPase, is involved in channel gating and polypeptide unfolding before proteolysis in the proteasome. Six ATPase subunits are present in the regulatory particle (RP) of 26S proteasome) [Akiyama 1995, Ito 1997, Rivett 1997, Loew 1997, Makino 1997, Mason 1998, Certad 1999, Takeuchi 1999, Zwickl 1999, Gorbea 2000, Wilson 2000]
Natural substrates and products in Saccharomyces cerevisiae: ATP + H2O + polypeptide -> ADP + phosphate + unfolded polypeptide [Akiyama 1995, Ito 1997, Rivett 1997, Loew 1997, Makino 1997, Mason 1998, Certad 1999, Takeuchi 1999, Zwickl 1999, Gorbea 2000, Wilson 2000, Kohler 2001a, Russell 2001, Takeuchi 2004, Kohler 2001b, Ehlinger 2013, Bard 2018, Raynes 2016, Worden 2017, Aufderheide 2015]; ATP + H2O + polypeptide -> ADP + phosphate + unfolded polypeptide (ATP hydrolysis is required for degradation of polyubiquitinated proteins by the 26S proteasome. ATP hydrolysis triggers rapid dissociation of the 19S regulatory particles from immunopurified 26S complexes in a manner coincident with release of the bulk of proteasome-interacting proteins. A controlled dissociation of the 19S regulatory particles from the 26S proteasome is part of the mechanism of protein degradation) [Babbitt 2005]; ATP + H2O + polypeptide => ADP + phosphate + unfolded polypeptide [Nakamura 2007a, Nakamura 2007b]; a specific interaction between Rpt1 and Hsm3 is required for the proper assembly of the 19 S RP [Takagi 2012]
Substrates and products in Saccharomyces cerevisiae: ATP + H2O + polypeptide -> ADP + phosphate + unfolded polypeptide [Russell 2001]; ATP + H2O + polypeptide -> ADP + phosphate + unfolded polypeptide (Rpt2 controls the gating of the adjacent core particle channnel of the proteasome) [Kohler 2001b]; ATP + H2O + polyubiquitinated Sic60PY-Spectrin12-16-SNAP-His6 protein -> ? [Bhattacharyya 2016]; ATP + H2O + suc-L-Leu-L-Leu-L-Val-L-Tyr-7-amido-4-methylcoumarin -> ? [Luan 2016]
Metals and ions in Saccharomyces cerevisiae: Mg2+ (required) [Ehlinger 2013]
Inhibitors (-) in Saccharomyces cerevisiae: alkylation of Sug1 or Sug2 leads to inhibition of 26S peptidase activity by different mechanisms [Russell 2001]
Specific activity in Saccharomyces cerevisiae: 0.13 µmol/min/mg (artificial Rpt complex consisting of Rpt subunits Rpt4, proteasome ATPase is thought to hydrolyze ATP at the interface between neighboring subunits) [Takeuchi 2004]; 0.88 µmol/min/mg (artificial Rpt complex consisting of Rpt subunits Rpt1 and Rpt2, proteasome ATPase is thought to hydrolyze ATP at the interface between neighboring subunits) [Takeuchi 2004]
Function in Saccharomyces cerevisiae: malfunction (destabilization of the N-terminal coiled-coil regions of Rpt subunits causes proteasome defects, destabilization of Rpt subunits hampers yeast growth) [Inobe 2015]; the heterohexameric AAA+ ATPase Rpt subunits play a central role in proteasome activity by the engagement of substrate unfolding and translocation for degradation, the N-terminal coiled-coil structure of the ATPase subunits of the 26S proteasome is crucial for proteasome function. In contrast to AAA+ ATPase domains, their N-terminal regions of Rpt subunits substantially differ from each other. The primary role of coiled-coil structure is the maintenance of the ring structure with the defined order, the coiled-coil region is also be involved in substrate recognition and an interaction between lid and base subcomplexes. The base subcomplex mainly consists of a ring of six distinct AAA+ ATPase subunits designated Rpt1-6, which share highly homologous AAA+ ATPase domains, while ATPase activity and substrate-binding affinity of each Rpt subunit significantly differ from each other [Inobe 2015]; malfunction (loss of Rpt6's partially unfolded state by glycine substitution in Rpt6 mutant G360A/G387A disrupts holoenzyme formation in vitro, an effect enhanced by Rpn14. Loss of Rpt6 conformational exchange enhances Rpn14 requirement during proteasome stress. Saccharomyces cerevisiae lacking Rpn14 and with Rpt6 mutant G360A/G387A incorporated demonstrate hallmarks of defective proteasome assembly and synthetic growth defects) [Ehlinger 2013]; Rpt6's C-terminal domain undergoes dynamic helix-coil transitions enabled by helix-destabilizing glycines within its two most C-terminal alpha-helices. Rpn14 binds selectively to Rpt6's 4-helix bundle, with surprisingly high affinity. The N-terminal ends of alpha2 and alpha4, and the alpha1-alpha2 and alpha3-alpha4 loops are involved in Rpn14-binding [Ehlinger 2013]; physiological function (juxtaposed to either or both ends of the proteasome core particle a 19S regulatory particle (RP) exists that recognizes and prepares ubiquitinated proteins for proteolysis. RP triphosphatase proteins (Rpt1-Rpt6), which are critical for substrate translocation into the CP, bind chaperone-like proteins (Hsm3, Nas2, Nas6, Rpn14) implicated in RP assembly, effect of Rpn14 and its interaction with Rpt6 during assembly, overview) [Ehlinger 2013]
Localisation in Saccharomyces cerevisiae: cytoplasm [Mason 1998]; nucleus [Mason 1998, Certad 1999]
Variants in Saccharomyces cerevisiae: K229R (lethal mutation) [Kohler 2001a]; S241F (suppresses the lethality of K229R) [Kohler 2001a]; T193C 25% increase in N-ethylmaleimide sensitivity [Russell 2001]; T226C 25% increase in N-ethylmaleimide sensitivity [Russell 2001]; K229R (lysine residue is essentiel for ATP hydrolysis, mutation is lethal) [Kohler 2001b]; S241F (mutation suppresses K229R lethality, mutant has no known phenotype in the absence of K229R mutation) [Kohler 2001b]; E365A/D367A (mutant constructed for interaction studies between the C-terminal domain of Rpt3 and Nas6, the complex is completely disrupted for this mutant) [Nakamura 2007b]; K397A/R399A (mutant constructed for interaction studies between the C-terminal domain of Rpt3 and Nas6, the complex is completely disrupted for this mutant) [Nakamura 2007b]; R403A (assembly defect of the proteasome is not observed in the single mutant) [Takagi 2012]; R403A/R409A (double mutation causes assembly defect of the 26 S proteasome, suggesting that both Arg residues of Rpt1 are responsible for the Hsm3 binding and the proteasome assembly) [Takagi 2012]; R409A (assembly defect of the proteasome is not observed in the single mutant) [Takagi 2012]; conditional knockdown yeast strains for each Rpt subunit. Since all Rpt subunits are lethal to almost all species, including yeast and higher species, rescue experiments using individual Rpt subunits in conditional knockdown strains for each Rpt subunit are conducted to analyze the functional compensation of exogenic mutant Rpt subunits in cells in which the expression of endogenous Rpt subunits is conditionally suppressed. Mouse Rpt subunits can be substituted for yeast Rpt subunits [Inobe 2015]; G360A/G387A (site-directed mutagenesis, the Rpt6 mutant reduces the Rpn14 association with proteasome base and disrupts holoenzyme formation in vitro) [Ehlinger 2013]; Saccharomyces cerevisiae Rpt6-C spans P318-K405 and is a protein with one conformational state displays in the resulting spectrum one backbone amide signal for each amino acid except proline. Generation Rpt6-C protein samples in which lysine, alanine, leucine, or valine were selectively 15N-labeled. Rpt6-C exchanges between a 4-helix bundle and a partially unfolded state that exhibits increased dynamics, Rpt6-C reversibly exchanges between its two conformational states [Ehlinger 2013]
Subunits in Saccharomyces cerevisiae: heterohexamer (the base structure of the 19S regulatory particle consists of heterohexameric proteasomal ATPases, Rpt1-Rpt6 in yeast) [Nakamura 2007a]; heterohexameric Rpt ring [Inobe 2015]; three Rpt heterodimeric RP assembly intermediates occur along with four chaperone-like proteins that interact transiently with C-terminal domains of Rpt proteins [Ehlinger 2013]; heterohexamer [Bard 2018]
Molecular weight in Saccharomyces cerevisiae: 45230 Da (SUG1, calculated from amino acid sequence) [Akiyama 1995]; 47970 Da (YTA2, calculated from amino acid sequence) [Akiyama 1995]; 48260 Da (YTA1, calculated from amino acid sequence) [Akiyama 1995]; 48830 Da (YTA5, calculated from amino acid sequence) [Akiyama 1995]; 51730 Da (CIM5, calculated from amino acid sequence) [Akiyama 1995]; 700000 Da (proteasome, multicatalytic proteinase complex, central catalytic core) [Rivett 1997, Mason 1998]; 700000 Da (regulatory complex PA700) [Mason 1998, Certad 1999]; 700000 Da [Zwickl 1999, Wilson 2000]; 6000 Da (C-terminal domain of Rpt3, Rpt3C, determined by SDS-PAGE) [Nakamura 2007a]; 35000 Da (Nas6-Rpt3C complex, determined by SDS-PAGE) [Nakamura 2007a]
Crystal structure in Saccharomyces cerevisiae: the structure of the complex between the non-ATPase subunit Nas6 and the C-terminal domain of the proteasomal ATPase Rpt3 is determined at a resolution of 2.2 A [Nakamura 2007a]; crystal structures of full-length Hsm3 and the complex with the C-terminal domain of Rpt1 is determined [Takagi 2012]
Cloning in Saccharomyces cerevisiae: 5 genes cloned encoding 26S proteasome components [Akiyama 1995]; 6 ATPase subunits of the 26S proteasome cloned [Mason 1998]; expression in Escherichia coli [Takeuchi 2004]; the cDNA encoding Nas6 and the cDNA encoding the C-terminal region of Rpt3, residues 348-428, are subcloned into the first and second cassette of pETDuet1, respectively [Nakamura 2007a]; expressed in Escherichia coli [Takagi 2012]; Mouse Rpt2 rescued the expression of yeast Rpt2 with a weak growth defect [Inobe 2015]
Purification in Saccharomyces cerevisiae: recombinant Rpt subunits [Takeuchi 2004]; the Nas6-Rpt3C complex, expressed in Escherichia coli Rosetta DE3 cells, is purified on a HisTrap HP, a HiTrapQ anion-exchange, and a gel-filtration column [Nakamura 2007a]; M2 agarose affinity column chromatography [Bhattacharyya 2016]; purified in the presence of ATP-gammaS and ATP [Luan 2016]
Application in Saccharomyces cerevisiae: medicine (the human orthologue of yeast Rpt3, S6 ATPase, interacts with the oncoprotein gankyrin, gankyrin is commonly overexpressed in hepatocellular cancer cells) [Nakamura 2007b]
Names used in Saccharomyces cerevisiae: factor Sug1p [Akiyama 1995]; 26S proteasome [Ito 1997, Loew 1997, Makino 1997, Mason 1998, Certad 1999, Takeuchi 1999, Gorbea 2000, Nakamura 2007a, Nakamura 2007b, Park 2009, Bard 2018]; YTA2 [Loew 1997]; SUG1 [Makino 1997]; proteasome S4 ATPase [Certad 1999, Zwickl 1999, Gorbea 2000]; Rpt2 [Kohler 2001a, Kohler 2001b]; Sug1/Rpt6 [Russell 2001]; Sug2/Rpt4 [Russell 2001]; Rpt ATPase (ATPase complex) [Takeuchi 2004]; ATPase subunit Rpt3 [Nakamura 2007a, Nakamura 2007b]; proteasome ATPase [Nakamura 2007a, Nakamura 2007b]; Rpt3 [Nakamura 2007a, Nakamura 2007b]; 19S regulatory particle (a heterohexameric ATPase ring, containing subunits Rpt1-6, is situated within the base subassembly of the 19S regulatory particle of the 26S proteasome) [Park 2009]; 19S RP [Park 2009]; Rpt1 subunit (as part of the 26 S proteasome) [Takagi 2012]; Rpt subunit [Inobe 2015]; RP triphosphatase protein [Ehlinger 2013]; Rpt6 [Ehlinger 2013]; Rpt6 ATPase [Ehlinger 2013]; 26S proteasome (the 26S proteasome consists of two components: a core particle, which contains the proteolytic sites, and regulatory caps, which contain substrate receptors and substrate processing enzymes, including six ATPase subunits that unfold and translocate substrates through a central channel to the proteolytic sites in the core particle) [Bhattacharyya 2016]; proteasome AAA+ ATPase [Bard 2018]; Rpt1 (subunit) [Bard 2018, Luan 2016]; Rpt2 (subunit) [Bard 2018, Luan 2016]; Rpt3 (subunit) [Bard 2018, Luan 2016]; Rpt4 (subunit) [Bard 2018, Luan 2016]; Rpt5 (subunit) [Bard 2018, Luan 2016]; Rpt6 (subunit) [Bard 2018, Luan 2016]; 20S proteasome [Raynes 2016]; Rpt 1 (subunit) [Raynes 2016, Worden 2017]; Rpt 2 (subunit) [Raynes 2016, Worden 2017]; Rpt 3 (subunit) [Raynes 2016, Worden 2017]; Rpt 4 (subunit) [Raynes 2016, Worden 2017]; Rpt 5 (subunit) [Raynes 2016, Worden 2017]; Rpt 6 (subunit) [Raynes 2016, Worden 2017]; AAA ATPase [Worden 2017]; regulatory particle triple-A ATPase 1 [Aufderheide 2015]; Rpt1 [Aufderheide 2015]

Protein in Homo sapiens: human, hepatoblastoma HepG2 cells [Akiyama 1995]; studied in [Ito 1997, Makino 1997, Mason 1998, Certad 1999, Zwickl 1999, Gorbea 2000, Zhang 2003, Satoh 2009, Bech-Otschir 2009, Inostroza-Nieves 2012, Lee 2012, Yim 2016, Zhu 2018, Dong 2019, Chen 2016, de la Pena 2018]; PSMD1 (Q99460) [Schweitzer 2016]
Reaction and mechanism in Homo sapiens: ATP + H2O + polypeptide = ADP + phosphate + unfolded polypeptide (belongs to the AAA-type superfamily and, like EC 3.6.4.5, minus-end-directed kinesin ATPase, is involved in channel gating and polypeptide unfolding before proteolysis in the proteasome. Six ATPase subunits are present in the regulatory particle (RP) of 26S proteasome) [Akiyama 1995, Ito 1997, Makino 1997, Mason 1998, Certad 1999, Zwickl 1999, Gorbea 2000]
Natural substrates and products in Homo sapiens: ATP + H2O + polypeptide -> ADP + phosphate + unfolded polypeptide [Akiyama 1995, Ito 1997, Makino 1997, Mason 1998, Certad 1999, Zwickl 1999, Gorbea 2000, Zhang 2003, Lee 2012, Yim 2016, Zhu 2018, Chen 2016, Schweitzer 2016, de la Pena 2018]; TBP-1 functions as a coactivator of AR with TBP-1-interacting protein, TBP-1 interacts with TBP-1-interacting protein in vitro via its N-terminal leucine zipper structure [Satoh 2009]
Substrates and products in Homo sapiens: ATP + H2O + polypeptide -> ADP + phosphate + unfolded polypeptide [Satoh 2009]; ATP + H2O + polypeptide -> ADP + phosphate + unfolded polypeptide (26S proteasome stimulation requires ATP hydrolysis) [Bech-Otschir 2009]; ATP + H2O + polyubiquitylated Sic1PY -> ADP + phosphate + unfolded polyubiquitylated Sic1PY [Dong 2019]
Metals and ions in Homo sapiens: Mg2+ (required) [Lee 2012]
Inhibitors (-) in Homo sapiens: O-GlcNac transferase (inhibition of Rpt2 by O-GlcNAc leads to a decrease in proteasome activity) [Zhang 2003]
Function in Homo sapiens: physiological function (Sug1 is necessary for mRNA expression of MHC I and the MHC II-like molecules, HLA-DM and HLA-DOB in B cells. Sug1 is recruited to the proximal promoter of MHC I and II as well as HLA-DM and the beta chain of HLA-DO (HLA-DOB). Sug1 recruitment to MHC promoters is inducible after 2 h of interferon-gamma (IFN-gamma) treatment, followed by CBP and CIITA. Sug1 is required for recruiting CBP and CIITA to MHC I, MHC II and MHC II-like promoters. The expression of Sug1 is also essential for regulating H3 acetylation at the MHC I and II and HLA-DM and HLA-DO promoter) [Inostroza-Nieves 2012]; malfunction (disruption of nucleotide binding to an Rpt subunit by mutation in the Walker A motif inhibits the assembly of the Rpt ring without affecting heterodimer formation with its partner Rpt subunit. Coexpression of the base assembly chaperones S5b and PAAF1 with mutant Rpt1 and Rpt6, respectively, relieves assembly inhibition of mutant Rpts by facilitating their interaction with adjacent Rpt dimers. The mutation in the Walker B motif which impairs ATP hydrolysis does not affect Rpt ring formation. Incorporation of a Walker B mutant Rpt subunit abrogates the ATPase activity of the 19S RP, suggesting that failure of the mutant Rpt to undergo the conformational transition from an ATP-bound to an ADP-bound state impairs conformational changes in the other five wild-type Rpts in the Rpt ring. Deletion of the HbYX motif impairs the efficient assembly of the ATPase ring in the 19S RP, whereas C-terminal deletions in Rpts not possessing the HbYX motif do not have any deleterious effect on proteasome assembly) [Lee 2012]; assembly of the 26S proteasome is a complex process involving formation of ring structures from homologous subunits. Stable incorporation of ATPase subunits into 19S regulatory particle, RP, of human proteasome requires nucleotide binding and C-terminal tails, but not ATP hydrolysis. The C-terminal tails of Rpt subunits possessing core particle (CP)-binding affinities facilitate the cellular assembly of the 19S RP, implying that the 20S core particle may function as a template for base assembly in human cells [Lee 2012]; malfunction (subunit PSMC5 depletion in H-460 cells enhances both AKT activation and MDM2 transcription, thereby promoting the degradation of p53 and p21 proteins) [Yim 2016]; physiological function (subunit PSMC5 facilitates the damaging effects of radiation in radiation-responsive H-460 cancer cells) [Yim 2016]
Function in Homo sapiens: metabolism (the ATPase motor of the 26S proteasome unfolds and translocates targeted protein substrates into the open gate of a proteolytic core while a proteasomal deubiquitinase concomitantly removes substrate-attached ubiquitin chains) [de la Pena 2018]
Localisation in Homo sapiens: cytoplasm [Mason 1998]; nucleus [Mason 1998, Certad 1999]
Source tissue in Homo sapiens: erythrocyte [Akiyama 1995, Gorbea 2000, Bech-Otschir 2009, Schweitzer 2016]; lung (embryonic lung cell) [Mason 1998]; LNCaP cell [Satoh 2009]; prostate gland [Satoh 2009]; testis [Satoh 2009]; B-lymphocyte cell line (LG-2 EBV B cell) [Inostroza-Nieves 2012]; H-460 cell [Yim 2016]; lung cancer cell [Yim 2016]; HEK-293 cell [Zhu 2018, Dong 2019, Chen 2016]
Variants in Homo sapiens: disruption of nucleotide binding to an Rpt subunit by mutation in the Walker A motif, mutation in the Walker B motif, deletion of the HbYX motif, C-terminal deletions in Rpts not possessing the HbYX motif [Lee 2012]
Subunits in Homo sapiens: heterohexamer [Zhu 2018, Chen 2016]; heterohexamer (single-particle cryo-electron microscopy) [Schweitzer 2016]; heterohexamer (single particle cryoelectron microscopy) [de la Pena 2018]
Molecular weight in Homo sapiens: 45160 Da (TBP-1, calculated from amino acid sequence) [Akiyama 1995]; 45770 Da (p45, predicted from the open reading frame) [Akiyama 1995]; 48630 Da (MSS1, calculated from amino acid sequence) [Akiyama 1995]; 49240 Da (S4, calculated from amino acid sequence) [Akiyama 1995]; 51550 Da (TBP-7, calculated from amino acid sequence) [Akiyama 1995]
pH optimum in Homo sapiens: 7.2 (assay at) [Lee 2012]
Temperature optimum in Homo sapiens: 37 °C (assay at) [Lee 2012]
Cloning in Homo sapiens: cDNA encoding regulatory subunit p45 [Akiyama 1995]; human ATPase subunit MSS1 gene used for screening [Ito 1997]; expression in Escherichia coli [Zhang 2003]; expressed in a yeast two-hybrid system [Satoh 2009]; recombinant expression of FLAG-tagged wild-type and mutant subunits Rpt3 and Rpt6 in HeLa cells [Lee 2012]; expressed in Escherichia coli BL21(DE3) cells [Dong 2019]
Purification in Homo sapiens: recombinant Rpt2 [Zhang 2003]; NeutrAvidin agarose column chromatography and Superose 6 gel filtration [Zhu 2018]; NeutrAvidin agarose resin column chromatography and Superose 6 gel filtration [Dong 2019]; NeutrAvidin agarose resin column chromatography, and Superose 6 gel filtration [Chen 2016]
Application in Homo sapiens: medicine (the enzyme serves as a prognostic indicator for radiotherapy and molecular targeted therapy in lung cancer patients) [Yim 2016]
Names used in Homo sapiens: p45 [Akiyama 1995, Makino 1997]; 26S proteasome [Ito 1997, Makino 1997, Mason 1998, Certad 1999, Gorbea 2000, Satoh 2009, Bech-Otschir 2009, Schweitzer 2016, de la Pena 2018]; proteasome S4 ATPase [Certad 1999, Zwickl 1999, Gorbea 2000]; Rpt2 [Zhang 2003]; Tat-binding protein-1 (an ATPase of 19S regulatory particles of the 26S proteasome) [Satoh 2009]; TBP-1 [Satoh 2009]; 19S proteasome [Inostroza-Nieves 2012]; SUG1 [Inostroza-Nieves 2012]; 19S proteasome ATPase [Yim 2016]; proteasome 26S subunit, ATPase 5 [Yim 2016]; PSMC5 [Yim 2016]; AAA-ATPase unfoldase [Zhu 2018]; Rpt [Zhu 2018]; Rpt1 (subunit) [Dong 2019, Chen 2016, Schweitzer 2016]; Rpt2 (subunit) [Dong 2019, Chen 2016, Schweitzer 2016]; Rpt3 (subunit) [Dong 2019, Chen 2016, Schweitzer 2016]; Rpt4 (subunit) [Dong 2019, Chen 2016, Schweitzer 2016]; Rpt5 (subunit) [Dong 2019, Chen 2016, Schweitzer 2016]; Rpt6 (subunit) [Dong 2019, Chen 2016, Schweitzer 2016]; AAA-ATPase [Chen 2016]; proteasome holoenzyme [Chen 2016]; regulatory particle AAA-ATPase [Schweitzer 2016]; RP triple-A ATPase [Schweitzer 2016]; AAA+ ATPase [de la Pena 2018]

References:
[Akiyama 1995] Akiyama, K.; Yokota, K.; Kagawa, S.; Shimbara, N.; DeMartino, G.N.; Slaughter, C.A.; Noda, C.; Tanaka, K. cDNA cloning of a new putative ATPase subunit p45 of the human 26S proteasome, a homolog of yeast transcriptional factor Sug1p (1995), FEBS Lett., 363, 151-156.
[Ito 1997] Ito, N.; Tomizawa, K.; Tanaka, K.; Matsui, M.; Kendrick, R.E.; Sato, T.; Nakagawa, H. Characterization of 26S proteasome alpha- and beta-type and ATPase subunits from spinach and their expression during early stages of seedling development (1997), Plant Mol. Biol., 34, 307-316.
[Rivett 1997] Rivett, A.J.; Mason, G.G.F.; Murray, R.Z.; Reidlinger, J. Regulation of proteasome structure and function (1997), Mol. Biol. Rep., 24, 99-102.
[Loew 1997] Loew, P.; Bussell, K.; Dawson, S.P.; Billett, M.A.; Mayer, R.J.; Reynolds, S.E. Expression of a 26S proteasome ATPase subunit, MS73, in muscles that undergo developmentally programmed cell death, and its control by ecdysteroid hormones in the insect Manduca sexta (1997), FEBS Lett., 400, 345-349.
[Makino 1997] Makino, Y.; Yamano, K.; Kanemaki, M.; Morikawa, K.; Kishimoto, T.; Shimbara, N.; Tanaka, K.; Tamura, T. SUG1, a component of the 26 S proteasome, is an ATPase stimulated by specific RNAs (1997), J. Biol. Chem., 272, 23201-23205.
[Mason 1998] Mason, G.G.; Murray, R.Z.; Pappin, D.; Rivett, A.J. Phosphorylation of ATPase subunits of the 26S proteasome (1998), FEBS Lett., 430, 269-274.
[Certad 1999] Certad, G.; Abrahem, A.; Georges, E. Cloning and partial characterization of the proteasome S4 ATPase from Plasmodium falciparum (1999), Exp. Parasitol., 93, 123-131.
[Takeuchi 1999] Takeuchi, J.; Toh-e, A. Genetic evidence for interaction between components of the yeast 26S proteasome: combination of a mutation in RPN12 (a lid component gene) with mutations in RPT1 (an ATPase gene) causes synthetic lethality (1999), Mol. Gen. Genet., 262, 145-153.
[Zwickl 1999] Zwickl, P.; Ng, D.; Woo, K.M.; Klenk, H.P.; Goldberg, A.L. An archaebacterial ATPase, homologous to ATPases in the eukaryotic 26 S proteasome, activates protein breakdown by 20 S proteasomes (1999), J. Biol. Chem., 274, 26008-26014.
[Gorbea 2000] Gorbea, C.; Taillandier, D.; Rechsteiner, M. Mapping subunit contacts in the regulatory complex of the 26 S proteasome. S2 and S5b form a tetramer with ATPase subunits S4 and S7 (2000), J. Biol. Chem., 275, 875-882.
[Wilson 2000] Wilson, H.L.; Ou, M.S.; Aldrich, H.C.; Maupin-Furlow, J. Biochemical and physical properties of the Methanococcus jannaschii 20S proteasome and PAN, a homolog of the ATPase (Rpt) subunits of the eucaryal 26S proteasome (2000), J. Bacteriol., 182, 1680-1692.
[Kohler 2001a] Kohler, A.; Bajorek, M.; Groll, M.; Moroder, L.; Rubin, D.M.; Huber, R.; Glickman, M.H.; Finley, D. The substrate translocation channel of the proteasome (2001), Biochimie, 83, 325-332.
[Zhang 2003] Zhang, F.; Su, K.; Yang, X.; Bowe, D.B.; Paterson, A.J.; Kudlow, J.E. O-GlcNAc modification is an endogenous inhibitor of the proteasome (2003), Cell, 115, 715-725.
[Russell 2001] Russell, S.J.; Gonzalez, F.; Joshua-Tor, L.; Johnston, S.A. Selective chemical inactivation of AAA proteins reveals distinct functions of proteasomal ATPases (2001), Chem. Biol., 8, 941-950.
[Takeuchi 2004] Takeuchi, J.; Tamura, T. Recombinant ATPases of the yeast 26S proteasome activate protein degradation by the 20S proteasome (2004), FEBS Lett., 565, 39-42.
[Kohler 2001b] Kohler, A.; Cascio, P.; Leggett, D.S.; Woo, K.M.; Goldberg, A.L.; Finley, D. The axial channel of the proteasome core particle is gated by the Rpt2 ATPase and controls both substrate entry and product release (2001), Mol. Cell, 7, 1143-1152.
[Babbitt 2005] Babbitt, S.E.; Kiss, A.; Deffenbaugh, A.E.; Chang, Y.H.; Bailly, E.; Erdjument-Bromage, H.; Tempst, P.; Buranda, T.; Sklar, L.A.; Baumler, J.; Gogol, E.; Skowyra, D. ATP hydrolysis-dependent disassembly of the 26S proteasome is part of the catalytic cycle (2005), Cell, 121, 553-565.
[Leggett 2005] Leggett, D.S.; Glickman, M.H.; Finley, D. Purification of proteasomes, proteasome subcomplexes, and proteasome-associated proteins from budding yeast (2005), Methods Mol. Biol., 301, 57-70.
[Nakamura 2007a] Nakamura, Y.; Umehara, T.; Tanaka, A.; Horikoshi, M.; Padmanabhan, B.; Yokoyama, S. Purification, crystallization and preliminary X-ray diffraction analysis of the non-ATPase subunit Nas6 in complex with the ATPase subunit Rpt3 of the 26S proteasome from Saccharomyces cerevisiae (2007), Acta Crystallogr. Sect. F, 63, 190-192.
[Nakamura 2007b] Nakamura, Y.; Umehara, T.; Tanaka, A.; Horikoshi, M.; Padmanabhan, B.; Yokoyama, S. Structural basis for the recognition between the regulatory particles Nas6 and Rpt3 of the yeast 26S proteasome (2007), Biochem. Biophys. Res. Commun., 359, 503-509.
[Satoh 2009] Satoh, T.; Ishizuka, T.; Tomaru, T.; Yoshino, S.; Nakajima, Y.; Hashimoto, K.; Shibusawa, N.; Monden, T.; Yamada, M.; Mori, M. Tat-binding protein-1 (TBP-1), an ATPase of 19S regulatory particles of the 26S proteasome, enhances androgen receptor function in cooperation with Tat-binding protein-1-interacting protein/Hop2 (2009), Endocrinology, 150, 3283-3290.
[Bech-Otschir 2009] Bech-Otschir, D.; Helfrich, A.; Enenkel, C.; Consiglieri, G.; Seeger, M.; Holzhuetter, H.G.; Dahlmann, B.; Kloetzel, P.M. Polyubiquitin substrates allosterically activate their own degradation by the 26S proteasome (2009), Nat. Struct. Mol. Biol., 16, 219-225.
[Park 2009] Park, S.; Roelofs, J.; Kim, W.; Robert, J.; Schmidt, M.; Gygi, S.P.; Finley, D. Hexameric assembly of the proteasomal ATPases is templated through their C termini (2009), Nature, 459, 866-870.
[Inostroza-Nieves 2012] Inostroza-Nieves, Y.; Venkatraman, P.; Zavala-Ruiz, Z. Role of Sug1, a 19S proteasome ATPase, in the transcription of MHC I and the atypical MHC II molecules, HLA-DM and HLA-DO (2012), Immunol. Lett., 147, 67-74.
[Takagi 2012] Takagi, K.; Kim, S.; Yukii, H.; Ueno, M.; Morishita, R.; Endo, Y.; Kato, K.; Tanaka, K.; Saeki, Y.; Mizushima, T. Structural basis for specific recognition of Rpt1p, an ATPase subunit of 26 S proteasome, by proteasome-dedicated chaperone Hsm3p (2012), J. Biol. Chem., 287, 12172-12182.
[Lee 2012] Lee, S.H.; Moon, J.H.; Yoon, S.K.; Yoon, J.B. Stable incorporation of ATPase subunits into 19 S regulatory particle of human proteasome requires nucleotide binding and C-terminal tails (2012), J. Biol. Chem., 287, 9269-9279.
[Inobe 2015] Inobe, T.; Genmei, R. N-Terminal coiled-coil structure of ATPase subunits of 26S proteasome is crucial for proteasome function (2015), PLoS ONE, 10, e0134056.
[Ehlinger 2013] Ehlinger, A.; Park, S.; Fahmy, A.; Lary, J.W.; Cole, J.L.; Finley, D.; Walters, K.J. Conformational dynamics of the Rpt6 ATPase in proteasome assembly and Rpn14 binding (2013), Structure, 21, 753-765.
[Bhattacharyya 2016] Bhattacharyya, S.; Renn, J.P.; Yu, H.; Marko, J.F.; Matouschek, A. An assay for 26S proteasome activity based on fluorescence anisotropy measurements of dye-labeled protein substrates (2016), Anal. Biochem., 509, 50-59 .
[Bard 2018] Bard, J.A.M.; Goodall, E.A.; Greene, E.R.; Jonsson, E.; Dong, K.C.; Martin, A. Structure and function of the 26S proteasome (2018), Annu. Rev. Biochem., 87, 697-724 .
[Yim 2016] Yim, J.H.; Yun, H.S.; Lee, S.J.; Baek, J.H.; Lee, C.W.; Song, J.Y.; Um, H.D.; Park, J.K.; Kim, J.S.; Park, I.C.; Hwang, S.G. Radiosensitizing effect of PSMC5, a 19S proteasome ATPase, in H460 lung cancer cells (2016), Biochem. Biophys. Res. Commun., 469, 94-100 .
[Raynes 2016] Raynes, R.; Pomatto, L.C.; Davies, K.J. Degradation of oxidized proteins by the proteasome Distinguishing between the 20S, 26S, and immunoproteasome proteolytic pathways (2016), Mol. Aspects Med., 50, 41-55 .
[Worden 2017] Worden, E.J.; Dong, K.C.; Martin, A. An AAA motor-driven mechanical switch in Rpn11 controls deubiquitination at the 26S proteasome (2017), Mol. Cell, 67, 799-811.e8 .
[Zhu 2018] Zhu, Y.; Wang, W.L.; Yu, D.; Ouyang, Q.; Lu, Y.; Mao, Y. Structural mechanism for nucleotide-driven remodeling of the AAA-ATPase unfoldase in the activated human 26S proteasome (2018), Nat. Commun., 9, 1360 .
[Dong 2019] Dong, Y.; Zhang, S.; Wu, Z.; Li, X.; Wang, W.L.; Zhu, Y.; Stoilova-McPhie, S.; Lu, Y.; Finley, D.; Mao, Y. Cryo-EM structures and dynamics of substrate-engaged human 26S proteasome (2019), Nature, 565, 49-55 .
[Aufderheide 2015] Aufderheide, A.; Beck, F.; Stengel, F.; Hartwig, M.; Schweitzer, A.; Pfeifer, G.; Goldberg, A.L.; Sakata, E.; Baumeister, W.; Foerster, F. Structural characterization of the interaction of Ubp6 with the 26S proteasome (2015), Proc. Natl. Acad. Sci. USA, 112, 8626-8631 .
[Chen 2016] Chen, S.; Wu, J.; Lu, Y.; Ma, Y.B.; Lee, B.H.; Yu, Z.; Ouyang, Q.; Finley, D.J.; Kirschner, M.W.; Mao, Y. Structural basis for dynamic regulation of the human 26S proteasome (2016), Proc. Natl. Acad. Sci. USA, 113, 12991-12996 .
[Luan 2016] Luan, B.; Huang, X.; Wu, J.; Mei, Z.; Wang, Y.; Xue, X.; Yan, C.; Wang, J.; Finley, D.J.; Shi, Y.; Wang, F. Structure of an endogenous yeast 26S proteasome reveals two major conformational states (2016), Proc. Natl. Acad. Sci. USA, 113, 2642-2647 .
[Schweitzer 2016] Schweitzer, A.; Aufderheide, A.; Rudack, T.; Beck, F.; Pfeifer, G.; Plitzko, J.M.; Sakata, E.; Schulten, K.; Foerster, F.; Baumeister, W. Structure of the human 26S proteasome at a resolution of 3.9 A (2016), Proc. Natl. Acad. Sci. USA, 113, 7816-7821 .
[de la Pena 2018] de la Pena, A.H.; Goodall, E.A.; Gates, S.N.; Lander, G.C.; Martin, A. Substrate-engaged 26S proteasome structures reveal mechanisms for ATP-hydrolysis-driven translocation (2018), Science, 362, eaav0725 .